Reaction: 4-(gamma-L-glutamylamino)butanal:NAD+ oxidoreductase
KEGG reaction R07417

[Equation]
gamma-Glutamyl-gamma-aminobutyraldehyde + NAD+ + H2O <=> 4-(L-gamma-Glutamylamino)butanoate + NADH + H+

[Compounds]
H2O (C00001, H2O)
NAD+ (C00003, C21H28N7O14P2)
NADH (C00004, C21H29N7O14P2)
H+ (C00080, H)
gamma-Glutamyl-gamma-aminobutyraldehyde (C15700, C9H16N2O4)
4-(L-gamma-Glutamylamino)butanoate (C15767, C9H16N2O5)

[Substrate-product pairs]
NAD+ / NADH (RC00001)
gamma-Glutamyl-gamma-aminobutyraldehyde / 4-(L-gamma-Glutamylamino)butanoate (RC00080)

[Pathways]
Arginine and proline metabolism (map00330)
Metabolic pathways (map01100)

[Modules]
GABA biosynthesis, prokaryotes, putrescine => GABA (M00136)

[Enzymes]
4-(gamma-glutamylamino)butanal dehydrogenase (EC 1.2.1.99)
(EC 1.2.1.-)

[Orthologs]
4-(gamma-glutamylamino)butanal dehydrogenase (puuC, aldH, K09472): E. coli puuC

[Cross-references]
RHEA: 42343
